MNXR165252: reaction in the MetaNetX namespace

Reaction: a [reduced DsbG protein] (MNXM1134912) + a protein with incorrect disulfide bonds (MNXM21365) = an [oxidized DsbG protein] (MNXM1134922) + a protein with reduced L-cysteine residues (MNXM727801)
Not balanced or not checked.
Compounds:
- a [reduced DsbG protein] (MNXM1134912; metacycM:a-reduced-DsbG-protein), C10H14N4O4S2*4, charge 0, SMILES [*]N[C@@H](CS)C(=O)N[C@@H]([*])C(=O)N[C@@H]([*])C(=O)N[C@@H](CS)C([*])=O
- a protein with incorrect disulfide bonds (MNXM21365; metacycM:Proteins-with-incorrect-disulfides)
- an [oxidized DsbG protein] (MNXM1134922; metacycM:an-oxidized-DsbG-protein), C10H12N4O4S2*4, charge 0, SMILES [*]N[C@H]1CSSC[C@@H](C([*])=O)NC(=O)[C@H]([*])NC(=O)[C@H]([*])NC1=O
- a protein with reduced L-cysteine residues (MNXM727801; metacycM:Protein-Red-Disulfides), C6H11N3O2S2*3, charge 0, SMILES [*]N[C@@H](CS)C(=O)N[*]N[C@@H](CS)C([*])=O

The same reaction in each source database:
- MetaCyc RXN0-7312: a [reduced DsbG protein] + a protein with incorrect disulfide bonds => an [oxidized DsbG protein] + a protein with reduced L-cysteine residues
